Text mining of the figure suggests these Homo sapiens genes: TLR1, TLR6, TLR2, TLR4, TLR5, CD14, TLR7, TLR3, NLRP3, TRAF6, IL1B, IRF3, IRAK2, IRAK1, MYD88, IRAK4, TIRAP

Caption: TLR and NLR signaling. DAMPs released from necrotic and damaged cells and extracellular matrix bind to the TLRs, which are comprised of an extracellular leucine rich repeat (LRR) domain, a transmembrane (TM) domain, and a conserved cytoplasmic Toll/IL-1R (TIR) domain, which serves as docking site for other TIR-containing cytoplasmic adaptor proteins (top left box). The binding of DAMPs, and often co-receptors such as CD14 and MD2, to TLR4 engages the adaptor MyD88 via the adaptor TIRAP. MyD88 recruits IRAK4 and the IRAK1/2 and TRAF6 complex, which activates TAK1. TAK1, a MAPKKK, then activates the MAPK cascade and also phosphorylates IκB kinase (IKK), that leads to NF-κB p65 and p50 nuclear translocation and the transcription of a panel of inflammatory genes, including cytokines, chemokines, cell adhesion molecules, and complement factor B. Further, after endocytosis, TLR4 signals in a MyD88-independent manner via the cytoplasmic adaptor TRIF, in turn recruited through the bridging adaptor TRAM. This pathway results in non-canonical IKK and NF-κB activation, as well as the induction of type I IFN via TBK1 and the transcription factor IRF3. Except for TLR3, the other TLRs also signal, directly or indirectly as depicted, via MyD88. Endolysosomal TLR3 activates IRF3 signaling via TRIF and TBK1, whereas endolysosomal TLR7/8 and TLR9 also induce type I IFN via TRAF3 and IRF7 in a MyD88-dependent manner (not pictured). In addition to TLRs, intracellular NLRs respond to a variety of PAMPs via the formation of multiprotein inflammasomes, comprised of an activated NLR protein, the adaptor protein ASC, and procaspase-1. One proposed model of NLRP3 inflammasome activation results from stimulation of the P2X7 ion channel by extracellular ATP, resulting in K+ efflux, recruitment of the pannexin-1 pore, DAMP entry into cytosol, and activation of NLRP3. This activates caspase-1, which then converts pro-IL18 and pro-IL1β to active IL-18 and IL-1β. As discussed in the text, cell type-specific innate immune signaling can result in distinctive, and sometimes divergent, in vivo physiological responses during acute MI. Schema adapted from references 13, 14, 18, 76, and 83. (Illustration credit: Ben Smith).
Paper: The Biological Basis for Cardiac Repair After Myocardial Infarction: From Inflammation to Fibrosis. Sumanth D. Prabhu, et al. Circ Res. ;119(1):91-112. PMC4922528, F2
Pathway figure: TLR and NLR signaling
